The Pore-forming ESAT-6 Protein (ESAT-6) Family (TC 1.C.95)

Transporter Classification Database family. Class 1: Channels/Pores; subclass 1.C: Pore-Forming Toxins (Proteins and Peptides). 15 transport systems.

1.C.95.1.1  Pore-forming ESAT-6 (EsxA) (95 aas) (Nuñez-Garcia et al. 2018). Secreted from the bacterial cytoplasm via a ESX protein secretion system (Type VII; TC# 3.A.24.5.1).
  Example: ESAT-6 of Mycobacterium tuberculosis (bovis) (P0A564). [Mycobacteria]
  Substrates: molecule
  Protein: esxA (P0A564) - 6 kDa early secretory antigenic target - Mycobacterium tuberculosis (strain CDC 1551 / Oshkosh) - Secreted
  Structures: 1WA8, 3FAV
  PMIDs: 7897219, 7729876, 9634230, 12218036, 9846755, 11940590, 14557536, 16030141, 16368961, 19682254

1.C.95.1.2  ESAT-6-like protein, EsxA of 95 aas (Callahan et al. 2010).
  Example: ESAT-6-like protein of Corynebacterium diphtheriae
  Substrates: molecule
  Protein: esxA (Q6NJ54) - ESAT-6-like protein EsxA - Corynebacterium diphtheriae (strain ATCC 700971 / NCTC 13129 / Biotype gravis)

1.C.95.1.3  ESAT-6-like protein. a WXG100 (YukE) family type VII secretion target.
  Example: ESAT-6 protein of Gordonia rhizosphera
  Protein: K6WI31 - ESAT-6-like protein - Gordonia rhizosphera NBRC 16068

1.C.95.1.4  ESAT6-like protein of 95 aas.
  Example: ESAT-6-like protein of Amycolatopsis nigrescens
  Protein: WP_020668388.1 - WXG100 family type VII secretion target - Amycolatopsis nigrescens

1.C.95.1.5  ESAT-6-like protein of 96 aas.
  Example: ESAT-6 of Intrasporangium chromatireducens
  Protein: W9GDC2 - ESAT-6-like protein - Intrasporangium chromatireducens Q5-1

1.C.95.1.6  ESAT-6-like protein of 101 aas
  Example: UP of Nesterenkonia sp. F
  Protein: WP_010524429.1 - hypothetical protein - Nesterenkonia sp. F

1.C.95.1.7  ESAT-6-like protein of 103 aas.
  Example: ESAT-6-like protein of Williamsia marianensis
  Protein: WP_099381524.1 - hypothetical protein - Williamsia marianensis

1.C.95.1.8  Uncharacterized protein of 96 aas
  Example: UP of Paeniglutamicibacter antarcticus
  Protein: WP_068734760.1 - WXG100 family type VII secretion target - Paeniglutamicibacter antarcticus

1.C.95.1.9  Uncharacterized WXG100 family type VII secretion target of 102 aas.
  Example: UP of Herbivorax saccincola
  Protein: WP_105368002.1 - WXG100 family type VII secretion target - Herbivorax saccincola

1.C.95.1.10  Uncharacterized protein of 134 aas.
  Example: UP of Paracoccus aminophilus
  Protein: WP_020950381.1 - hypothetical protein - Paracoccus aminophilus

1.C.95.1.11  Uncharacterized protein of 211 aas.
  Example: UP of Nakamurella lactea
  Protein: WP_084614884.1 - hypothetical protein - Nakamurella lactea

1.C.95.1.12  Uncharacterized protein of 97 aas.
  Example: UP of Holdemania filiformis
  Protein: WP_006059095.1 - hypothetical protein - Holdemania filiformis

1.C.95.1.13  Uncharacterized WXG100 family type VII secretion targetof 100 aas.
  Example: UP of Salinispora arenicola
  Protein: WP_018802519.1 - WXG100 family type VII secretion target - Salinispora arenicola

1.C.95.1.14  EsxT/EsxY of 100 and 105 aas, respectively. Mycobacterium tuberculosis secretes proteins using five ESX systems with distinctive functions essential for its growth and virulence. Nair et al. 2025 showed that a non-canonical supercomplex of the EsxU-EsxT proteins, encoded in the esx-4 locus, with the orphan EsxE-EsxF proteins, encoded in the cpnT operon, is required for toxin secretion by M. tuberculosis . Surprisingly, the outer membrane localization of all Esx proteins and their secretion into the cytosol of infected macrophages also depend on the EsxEF-EsxUT supercomplex and ESX-4. These results not only demonstrate that the Esx proteins have dual functions as the long-sought outer membrane components of ESX systems and as secreted effector proteins, but also reveal a novel master control mechanism of protein secretion in M. tuberculosis . The mutual dependency of EsxEF and EsxUT on each other synchronizes ESX effector protein secretion, enabling M. tuberculosis to block phagosomal maturation and to permeabilize the phagosomal membrane only when it is capable of killing host cells by toxin secretion (Nair et al. 2025).
  Example: EsxT/EsxU of Mycobacterium tuberculosis
  Proteins: esxT (I6YC53) - ESAT-6-like protein EsxT - Mycobacterium tuberculosis (strain ATCC 25618 / H37Rv) - Secreted; esxU (I6Y3I6) - ESAT-6-like protein EsxU - Mycobacterium tuberculosis (strain ATCC 25618 / H37Rv)

1.C.95.2.1  EsxE/EsxF pair of proteins of 90 and 103 aas, respectively (Tak et al. 2021). Mycobacterium tuberculosis secretes the tuberculosis necrotizing toxin (TNT) to kill host cells. The WXG100 proteins EsxE and EsxF are essential for TNT secretion. EsxE and EsxF form a water-soluble heterodimer (EsxEF) that assembles into oligomers and long filaments, binds to membranes, and forms stable membrane-spanning channels. Electron microscopy of EsxEF reveals mainly pentameric structures with a central pore (Tak et al. 2021). Mutations of both WXG motifs and of a GXW motif do not affect dimerization, but abolish pore formation, membrane deformation and TNT secretion. The WXG/GXW mutants are locked in conformations with altered thermostability and solvent exposure, indicating that the WXG/GXW motifs are molecular switches controlling membrane interaction and pore formation. EsxF is accessible on the bacterial cell surface, suggesting that EsxEF form an outer membrane channel for toxin export. Thus, our study reveals a protein secretion mechanism in bacteria that relies on pore formation by small WXG proteins.
  Example: EsxE/EsxF of Mycobacterium tuberculosis
  Substrates: toxin
  Proteins: esxE (P9WNH9) - ESAT-6-like protein EsxE - Mycobacterium tuberculosis (strain ATCC 25618 / H37Rv) - Secreted; esxF (P9WNH7) - ESAT-6-like protein EsxF - Mycobacterium tuberculosis (strain ATCC 25618 / H37Rv)